Caption: Conceivable mechanistic pathways leading from isocyanide complex 2 to oxalimidamide complex 3
Paper: A titanium redox-switch enables reversible C–C bond forming and splitting reactions. Mehrafshan G. Jafari, et al. Chem Sci. 2025 Aug 22;16(38). PMC12406152, S2
Pathway figure: Conceivable mechanistic pathways leading from isocyanide complex 2 to oxalimidamide complex 3
